microRNA: xtr-miR-9-5p
Species: Xenopus tropicalis
Database: miRTarBase
Content: experimentally tested microRNA to target interactions; genes are those of the organism named

Repressed targets with strong evidence (1):
- hes1 (hes family bHLH transcription factor 1): Luciferase reporter assay; PMID 21238922
